SynGO synapse annotation of Pde10a
Organism: Rattus norvegicus
Type: Gene Ontology causal activity model
Rationale: Figure 4,5: subcellular fractions from rat striatum showed that PDE10A is localized to postsynaptic fractions, associates with membrane fractions but not the PSD fraction (like e.g. NMDA1 and PSD95). Authors conclude; "These results suggest that PDE10A associates with membranes through a non-ionic interaction." Figure 7: Localization of PDE10A in rat striatum by immuno-electron microscopy. Particles were observed at the edge of PSDs but not directly apposed to these structures (and not in presynaptic terminals at all).. Experimental description: Figure 7: "Localization of PDE10A in rat striatum" antibody: PDE10A mouse monoclonal antibody 24F3.F11 (1:1000)

Annotated activities:
1. activity of Pde10a [cell fractionation, electron microscopy, immunodetection assay, qualitative western immunoblotting: PMID 16483723]
   occurs in: extrinsic component of postsynaptic density membrane (part of glutamatergic synapse (part of striatum)) [PMID 16483723]

Gene products: Pde10a